A compound

## Properties
- Formula: C10H14O
- Exact mass: 150.1045
- Mol weight: 150.22

Name of this compound: 2-sec-Butylphenol
KEGG compound C14138
Also called: 2-(1-Methylpropyl)phenol

## Cross-references
- CAS: 89-72-5
- PubChem: 7846952
- ChEBI: 34303
- J-GLOBAL: J3.214J
